Ortholog: histone acetyltransferase HTATIP
KEGG ortholog K11304
Symbol: TIP60, KAT5, ESA1
EC: 2.3.1.48

Pathways
- ATP-dependent chromatin remodeling (map03082)
- Spinocerebellar ataxia (map05017)
- Human T-cell leukemia virus 1 infection (map05166)

Diseases
- Neurodevelopmental disorder with histone modification defect (H02803)
- Neurodevelopmental disorder with dysmorphic facies, sleep disturbance, and brain abnormalities (H03142)

Functional classification
- KEGG Orthology (KO) > Brite Hierarchies > Protein families: genetic information processing > Transcription factors
- KEGG Orthology (KO) > Brite Hierarchies > Protein families: genetic information processing > Chromosome and associated proteins
- Enzymes > 2. Transferases > 2.3  Acyltransferases > 2.3.1  Transferring groups other than aminoacyl groups > 2.3.1.48  histone acetyltransferase
- Transcription factors > Eukaryotic type > Zinc finger > Cys2HisCys zinc factors
- Chromosome and associated proteins > Eukaryotic type > Histone modification proteins > HATs (histone acetyltransferases)
- Chromosome and associated proteins > Eukaryotic type > Histone modification proteins > HAT complexes > TIP60 complex
- Chromosome and associated proteins > Eukaryotic type > Histone modification proteins > HAT complexes > NuA4 complex

Genes in model organisms
- Homo sapiens (human): KAT5
- Mus musculus (house mouse): Kat5
- Drosophila melanogaster (fruit fly): Tip60
- Caenorhabditis elegans (nematode): mys-1
- Saccharomyces cerevisiae (budding yeast): ESA1
- Rattus norvegicus (rat): Kat5
- Danio rerio (zebrafish): kat5a, kat5b
- Schizosaccharomyces pombe (fission yeast): mst1

Cross-references
- GO: 0004402

References
- Sun Y et al. A role for the Tip60 histone acetyltransferase in the acetylation and activation of ATM. Proc Natl Acad Sci U S A 102:13182-7 (2005) doi:10.1073/pnas.0504211102
- Kamine J et al. Identification of a cellular protein that specifically interacts with the essential cysteine region of the HIV-1 Tat transactivator. Virology 216:357-66 (1996) PMID:8607265
